A KEGG ortholog group

Reactions catalysed:
  Propane-1,2-diol <=> Propanal + H2O (R02376)

Pathways:
  Propanoate metabolism (map00640)
  Metabolic pathways (map01100)

Functional classification:
  Enzymes > 4. Lyases > 4.2  Carbon-oxygen lyases > 4.2.1  Hydro-lyases > 4.2.1.28  propanediol dehydratase

This ortholog is propanediol dehydratase small subunit.
KEGG ortholog K13920
Symbol: pduE
EC: 4.2.1.28

Cross-references:
  COG: COG4910
  GO: 0050215

References:
  Bobik TA et al. The propanediol utilization (pdu) operon of Salmonella enterica serovar Typhimurium LT2 includes genes necessary for formation of polyhedral organelles involved in coenzyme B(12)-dependent 1, 2-propanediol degradation. J Bacteriol 181:5967-75 (1999) doi:10.1128/JB.181.19.5967-5975.1999
  Xue J et al. Exogenous or L-rhamnose-derived 1,2-propanediol is metabolized via a pduD-dependent pathway in Listeria innocua. Appl Environ Microbiol 74:7073-9 (2008) doi:10.1128/AEM.01074-08
